Biogenesis, composition and molecular cargo of EVs
Exercise-induced extracellular vesicle microRNA regulates physiological function (Review). Zhonglei Wang, et al. Mol Med Rep. 2026 Jun;33(6). PMC13088052, F1

Biogenesis, composition and molecular cargo of EVs. EVs are generated through the endocytic pathway, beginning with early sorting endosomes that mature into late sorting endosomes and subsequently form MVBs. Upon fusion of MVBs with the plasma membrane, intraluminal vesicles are released as exosomes, whereas fusion with lysosomes leads to cargo degradation. The schematic highlights the diverse molecular cargo carried by EVs, including nucleic acids (DNA, mRNA, miRNA, siRNA, piRNA and lncRNA), proteins and membrane-associated molecules. EV membranes are enriched with tetraspanins (CD9, CD63, CD81 and CD82), HSPs (HSP70/90), flotillin-1, MHC-I/II and adhesion molecules such as ICAM-1, E-selectin and β1-integrin. The ESCRT, including Alix, TSG101, VPS4 and CHMP4, are involved in EV biogenesis and cargo sorting. EVs, extracellular vesicles; MVBs, multivesicular bodies; miRNA, microRNA; siRNA, small interfering RNA; piRNA, Piwi-interacting RNA; lncRNA; HSP, heat shock protein; MHC-I/II, major histocompatibility complex class I and II; ICAM-1, intercellular adhesion molecule-1; ESCRT, endosomal sorting complexes required for transport; Alix, ALG-2-interacting protein X; TSG101, tumor susceptibility gene 101 protein; VSP4, vacuolar protein sorting-associated protein 4; CHMP4, charged multivesicular body protein 4

Candidate Homo sapiens genes, from OCR of the figure and alias matching: TSG101, CD9, CD63, CD81, CD82, ICAM1
